Sodium Cyanide
Bos taurus, Comparative Toxicogenomics Database, MeSH D012966

Interactions in context:
- Sodium Cyanide inhibits the reaction [[LPO protein co-treated with Hydrogen Peroxide] results in increased oxidation of Albuterol] (PMID 19462961)
- Sodium Cyanide inhibits the reaction [[LPO protein co-treated with Hydrogen Peroxide] results in increased oxidation of Fenoterol] (PMID 19462961)

Effects on cell and tissue processes:
- cobinamide inhibits the reaction [Sodium Cyanide results in increased negative regulation of cytochrome-c oxidase activity] (PMID 29116760)
- Sodium Cyanide results in increased negative regulation of cytochrome-c oxidase activity (PMID 29116760)
- Vitamin B 12 inhibits the reaction [Sodium Cyanide results in increased negative regulation of cytochrome-c oxidase activity] (PMID 29116760)
- [Sodium Cyanide binds to cobinamide] inhibits the reaction [cobinamide results in increased positive regulation of oxygen metabolic process] (PMID 29116760)
- [Sodium Cyanide binds to cobinamide] inhibits the reaction [[cobinamide results in increased positive regulation of oxygen metabolic process] which results in decreased abundance of Oxygen] (PMID 29116760)
